Left side:
- 12-hydroxyoctadecanoyl-CoA [12-hydroxyoctadecanoyl-CoA(4−)]: CHEBI:84202; formula C39H66N7O18P3S, charge -4; SMILES CCCCCCC(O)CCCCCCCCCCC(=O)SCCNC(=O)CCNC(=O)[C@H](O)C(C)(C)COP(=O)([O-])OP(=O)([O-])OC[C@H]1O[C@@H](n2cnc3c(N)ncnc32)[C@H](O)[C@@H]1OP(=O)([O-])[O-]
- 2 x malonyl-CoA [malonyl-CoA(5−)]: CHEBI:57384; formula C24H33N7O19P3S, charge -5; SMILES CC(C)(COP(=O)([O-])OP(=O)([O-])OC[C@H]1O[C@@H](n2cnc3c(N)ncnc32)[C@H](O)[C@@H]1OP(=O)([O-])[O-])[C@@H](O)C(=O)NCCC(=O)NCCSC(=O)CC(=O)[O-]
- 2 x H(+) [hydron]: CHEBI:15378; formula H, charge 1; SMILES [H+]
Right side:
- 4-hydroxy-6-(11-hydroxyheptadecyl)-pyran-2-one: CHEBI:85475; formula C22H38O4, charge 0; SMILES CCCCCCC(O)CCCCCCCCCCc1cc(O)cc(=O)o1
- 2 x CO2 [carbon dioxide]: CHEBI:16526; formula CO2, charge 0; SMILES O=C=O
- 3 x CoA [coenzyme A(4−)]: CHEBI:57287; formula C21H32N7O16P3S, charge -4; SMILES CC(C)(COP(=O)([O-])OP(=O)([O-])OC[C@H]1O[C@@H](n2cnc3c(N)ncnc32)[C@H](O)[C@@H]1OP(=O)([O-])[O-])[C@@H](O)C(=O)NCCC(=O)NCCS
Reaction SMILES (left to right): CCCCCCC(O)CCCCCCCCCCC(=O)SCCNC(=O)CCNC(=O)[C@H](O)C(C)(C)COP(=O)([O-])OP(=O)([O-])OC[C@H]1O[C@@H](N2C=NC3=C2N=CN=C3N)[C@H](O)[C@@H]1OP(=O)([O-])[O-].CC(C)(COP(=O)([O-])OP(=O)([O-])OC[C@H]1O[C@@H](N2C=NC3=C2N=CN=C3N)[C@H](O)[C@@H]1OP(=O)([O-])[O-])[C@@H](O)C(=O)NCCC(=O)NCCSC(=O)CC(=O)[O-].CC(C)(COP(=O)([O-])OP(=O)([O-])OC[C@H]1O[C@@H](N2C=NC3=C2N=CN=C3N)[C@H](O)[C@@H]1OP(=O)([O-])[O-])[C@@H](O)C(=O)NCCC(=O)NCCSC(=O)CC(=O)[O-].[H+].[H+]>>CCCCCCC(O)CCCCCCCCCCC1=CC(O)=CC(=O)O1.O=C=O.O=C=O.CC(C)(COP(=O)([O-])OP(=O)([O-])OC[C@H]1O[C@@H](N2C=NC3=C2N=CN=C3N)[C@H](O)[C@@H]1OP(=O)([O-])[O-])[C@@H](O)C(=O)NCCC(=O)NCCS.CC(C)(COP(=O)([O-])OP(=O)([O-])OC[C@H]1O[C@@H](N2C=NC3=C2N=CN=C3N)[C@H](O)[C@@H]1OP(=O)([O-])[O-])[C@@H](O)C(=O)NCCC(=O)NCCS.CC(C)(COP(=O)([O-])OP(=O)([O-])OC[C@H]1O[C@@H](N2C=NC3=C2N=CN=C3N)[C@H](O)[C@@H]1OP(=O)([O-])[O-])[C@@H](O)C(=O)NCCC(=O)NCCS
Status: approved, chemically balanced.

Enzymes curated in Swiss-Prot (1 proteins, 1 organisms):
- Mycobacterium tuberculosis (strain ATCC 25618 / H37Rv): pks18, Alpha-pyrone synthesis polyketide synthase-like Pks18 (P9WPF1; physiological direction left-to-right; experimental; PMID:15984864)

Literature: PMID:15984864

These participants make up RHEA:45860: 12-hydroxyoctadecanoyl-CoA + 2 malonyl-CoA + 2 H(+) = 4-hydroxy-6-(11-hydroxyheptadecyl)-pyran-2-one + 2 CO2 + 3 CoA
